Nateglinide Action Pathway (New) (SMP0126392, PW127988)

Organism: Homo sapiens
Category: Metabolite Pathway / Drug Action

Description:
Nateglinide is an antihyperglycemic agent, a meglitinide one. It is used in the treatment of non insulin dependent diabetes mellitus (NIDDM). This drug had the function to increase the insulin release by the pancreas to the blood. It does this by inhibiting the ATP-sensitive potassium channels in a glucose-dependent manner. This drug does not act on the insulin level without the presence of glucose, which differentiates it from sulfonylurea drugs. The mechanism of action starts with the need for functioning beta cells in the pancreas and glucose in the blood. Since the release of insulin is controlled by the beta cells membrane potential, the binding of the drug to the ATP-binding cassette subfamily C member 8 causes its closing. This results in the depolarization of the cell and the opening of the L-type calcium channels. In consequence, the increased concentration of calcium results in the stimulation of the calcium-dependent exocytosis of insulin granules. An overdose of this drug may result in the development of hypoglycemic symptoms. Nateglinide is administered as an oral tablet.

Proteins:
ATP-binding cassette sub-family C member 8 (ABCC8, Q09428); Insulin (INS, P01308)

Genes in the diagram:
SLC2A4, CACNA2D2

Compounds and other labels in the diagram:
Adenosine triphosphate; Calcium; D-Glucose; Glucose; Insulin; Nateglinide; Potassium; Repaglinide

References:
PMID 29126136, PMID 10773014, PMID 11716850, PMID 12196472, PMID 12604678, PMID 12764427, PMID 11728565, PMID 2656669, PMID 1397719, PMID 16625196, PMID 21671119, PMID 16554811, PMID 7716548, PMID 11176968, PMID 10049321, PMID 8898206